# Junb (JunB proto-oncogene, AP-1 transcription factor subunit)

Organism: Rattus norvegicus
Source: PhosphoSitePlus regulatory sites

Modified sites with a known effect (3):
- S23 phosphorylation: AAAGYGRsPGSLSLH | domain Jun | function: protein degradation | process: cell cycle regulation; transcription, altered | note: Phosphorylation promoted degradation during the G2-M transition.  JunB inhibition of cyclin D1 transcription is relieved by JunB protein degradation. | PMID 10790372
- T150 phosphorylation: LHKMNHVtPPNVSLG | domain Jun | function: protein degradation | process: cell cycle regulation; transcription, altered | note: Phosphorylation promoted degradation during the G2-M transition.  JunB inhibition of cyclin D1 transcription is relieved by JunB protein degradation. | PMID 10790372
- S186 phosphorylation: YTNLSSYsPASAPSG | domain Jun | function: protein degradation | process: cell cycle regulation; transcription, altered | note: Phosphorylation promoted degradation during the G2-M transition.  JunB inhibition of cyclin D1 transcription is relieved by JunB protein degradation. | PMID 10790372

Protein type: Motility/polarity/chemotaxis; Oncoprotein; Transcription factor
UniProt: P24898
